Class: catalytic receptor

Ligands:
bimagrumab (antibody, binding; pKd 9.4; human)

Target: activin A receptor type 2A
Family: Type II receptor serine/threonine kinases
Genes: human ACVR2A; mouse Acvr2a; rat Acvr2a